Relations of Homo sapiens ALDH9A1 in Recon X, through Pathway Commons
These relations were computed from reaction records, so a cited paper may support only one of the underlying steps.

ALDH9A1 catalyses a step that follows the step catalysed by ABCD1 [PMID 9866202, 10521434, 14598172, 16489927]; ACAA1 [PMID 3597357, 4062874, 10453733, 10502673, 11047755]; ACAA2 [PMID 3597357, 4062874, 10453733, 10502673, 11047755, 12654921 and 2 more]; ACADM [PMID 12654921, 20195903, 20490924]; ACO1 [PMID 9866202, 10419470, 10521434, 16489927, 17244191, 17244192]; ACO2 [PMID 9866202, 10419470, 10521434, 16489927, 17244191, 17244192]; ADH1A [PMID 2296157, 6487654, 9823300, 11762128, 12071861, 12592711 and 2 more]; ADH1B [PMID 2296157, 6487654, 9823300, 11762128, 12071861, 12592711 and 4 more]; ADH1C [PMID 2296157, 6487654, 9823300, 11762128, 12071861, 12592711 and 4 more]; ADH4 [PMID 2296157, 6487654, 9823300, 11762128, 12071861, 12592711 and 4 more]; ADH5 [PMID 2296157, 6487654, 9823300, 11762128, 12071861, 12592711 and 2 more]; ADH6 [PMID 2296157, 6487654, 9823300, 11762128, 12071861, 12592711 and 2 more]; ADH7 [PMID 2296157, 6487654, 9823300, 11762128, 12071861, 12592711 and 2 more]; ADHFE1 [PMID 2296157, 6487654, 9823300, 11762128, 12071861, 12592711 and 2 more]; AKR1A1 [PMID 11003211, 12616643, 14576493, 19382904, 19382905]; AKR7A2 [PMID 2296157, 6487654, 9823300, 12071861, 15987839]; ALDH1A3 [PMID 2396980, 3578517, 5498429, 9160046, 12616643, 15843442]; ALDH3A1 [PMID 2396980, 3578517, 5498429, 9160046, 12616643, 15843442]; ALDH3B1 [PMID 2396980, 3578517, 5498429, 9160046, 12616643, 15843442]; ALDH3B2 [PMID 2396980, 3578517, 5498429, 9160046, 12616643, 15843442]; ALDOB [PMID 2996495, 6284103, 6298387, 11434452]; ALDOC [PMID 2996495, 6284103, 6298387, 11434452]; AOC1 [PMID 2071588, 8786138, 8920635, 9119395, 9653080, 9884322 and 6 more]; AOC2 [PMID 4156831, 8920635, 9653080, 9884322, 9924972, 15035803 and 2 more]; AOC3 [PMID 4156831, 8786138, 8920635, 9119395, 9653080, 9884322 and 5 more].
ALDH9A1 catalyses a step that follows the step catalysed by CBR1 [PMID 8847485, 9799565, 9862787, 11368003]; CBR3 [PMID 8847485, 9799565, 9862787, 11368003]; CFAP410 [PMID 340460, 2115809, 2923620, 3338458, 8401296, 8549872 and 7 more]; COX4I1 [PMID 10453733, 10869362, 11047755, 12241082]; COX4I2 [PMID 10453733, 10869362, 11047755, 12241082]; COX5A [PMID 10453733, 10869362, 11047755, 12241082]; COX5B [PMID 10453733, 10869362, 11047755, 12241082]; COX6A1 [PMID 10453733, 10869362, 11047755, 12241082]; COX6A2 [PMID 10453733, 10869362, 11047755, 12241082]; COX6B1 [PMID 10453733, 10869362, 11047755, 12241082]; COX6B2 [PMID 10453733, 10869362, 11047755, 12241082]; COX6C [PMID 10453733, 10869362, 11047755, 12241082]; COX7A1 [PMID 10453733, 10869362, 11047755, 12241082]; COX7A2 [PMID 10453733, 10869362, 11047755, 12241082]; COX7A2L [PMID 10453733, 10869362, 11047755, 12241082]; COX7B [PMID 10453733, 10869362, 11047755, 12241082]; COX7B2 [PMID 10453733, 10869362, 11047755, 12241082]; COX7C [PMID 10453733, 10869362, 11047755, 12241082]; COX8A [PMID 10453733, 10869362, 11047755, 12241082]; COX8C [PMID 10453733, 10869362, 11047755, 12241082]; CROT [PMID 4452359, 6137188, 7567999, 7834997, 8962082, 11750882]; CYC1 [PMID 10453733, 11047755]; CYP2E1 [PMID 10620320, 12616643, 17084996, 17084997, 18845238, 18940187]; DHODH [PMID 9693067, 10453733, 10727948, 11047755]; ECHS1 [PMID 12654921, 20195903, 20490924].
ALDH9A1 catalyses a step that follows the step catalysed by ECI1 [PMID 7775433, 11356164, 12654921]; ECI2 [PMID 7775433, 11356164, 12654921]; ENTPD1 [PMID 3081514, 10453733, 11047755]; ENTPD3 [PMID 3081514, 10453733, 11047755]; ENTPD8 [PMID 3081514, 10453733, 11047755]; ETFDH [PMID 10444348, 10453733, 11047755, 12049629]; FASN [PMID 5487878, 6338006, 6379302, 8155713, 9538213, 11182138]; GPT [PMID 9866202, 10521434, 16489927]; GPT2 [PMID 9866202, 10521434, 16489927]; HADH [PMID 12654921, 20195903, 20490924]; HADHB [PMID 3597357, 4062874, 10453733, 10502673, 11047755]; IDH1 [PMID 9866202, 10521434, 16489927]; IDH2 [PMID 8187868, 9866202, 10521434, 12234803, 16489927]; IREB2 [PMID 9866202, 10419470, 10521434, 16489927, 17244191, 17244192]; LEFTY1 [PMID 3597357, 9214289, 10453733, 11047755]; MAOA [PMID 4156831, 8920635, 9653080, 9884322, 9924972, 15035803 and 2 more]; MAOB [PMID 4156831, 8920635, 9653080, 9884322, 9924972, 15035803 and 2 more]; MARK1 [PMID 340460, 2115809, 2923620, 3338458, 8401296, 8549872 and 7 more]; MECR [PMID 4452359, 6137188, 7567999, 7834997, 8962082, 11750882]; MYO5B [PMID 3597357, 4062874, 10453733, 10502673, 11047755]; NDUFA1 [PMID 7180843, 10453733, 11047755, 19185523, 19185524]; NDUFA10 [PMID 7180843, 10453733, 11047755, 19185523, 19185524]; NDUFA11 [PMID 7180843, 10453733, 11047755, 19185523, 19185524]; NDUFA12 [PMID 7180843, 10453733, 11047755, 19185523, 19185524]; NDUFA13 [PMID 7180843, 10453733, 11047755, 19185523, 19185524].
ALDH9A1 catalyses a step that follows the step catalysed by NDUFA2 [PMID 7180843, 10453733, 11047755, 19185523, 19185524]; NDUFA3 [PMID 7180843, 10453733, 11047755, 19185523, 19185524]; NDUFA4 [PMID 7180843, 10453733, 11047755, 19185523, 19185524]; NDUFA5 [PMID 7180843, 10453733, 11047755, 19185523, 19185524]; NDUFA6 [PMID 7180843, 10453733, 11047755, 19185523, 19185524]; NDUFA7 [PMID 7180843, 10453733, 11047755, 19185523, 19185524]; NDUFA8 [PMID 7180843, 10453733, 11047755, 19185523, 19185524]; NDUFA9 [PMID 7180843, 10453733, 11047755, 19185523, 19185524]; NDUFAB1 [PMID 7180843, 10453733, 11047755, 19185523, 19185524]; NDUFB1 [PMID 7180843, 10453733, 11047755, 19185523, 19185524]; NDUFB10 [PMID 7180843, 10453733, 11047755, 19185523, 19185524]; NDUFB2 [PMID 7180843, 10453733, 11047755, 19185523, 19185524]; NDUFB3 [PMID 7180843, 10453733, 11047755, 19185523, 19185524]; NDUFB4 [PMID 7180843, 10453733, 11047755, 19185523, 19185524]; NDUFB5 [PMID 7180843, 10453733, 11047755, 19185523, 19185524]; NDUFB6 [PMID 7180843, 10453733, 11047755, 19185523, 19185524]; NDUFB7 [PMID 7180843, 10453733, 11047755, 19185523, 19185524]; NDUFB8 [PMID 7180843, 10453733, 11047755, 19185523, 19185524]; NDUFB9 [PMID 7180843, 10453733, 11047755, 19185523, 19185524]; NDUFC1 [PMID 7180843, 10453733, 11047755, 19185523, 19185524]; NDUFC2 [PMID 7180843, 10453733, 11047755, 19185523, 19185524]; NDUFS1 [PMID 7180843, 10453733, 11047755, 19185523, 19185524]; NDUFS2 [PMID 7180843, 10453733, 11047755, 19185523, 19185524]; NDUFS3 [PMID 7180843, 10453733, 11047755, 19185523, 19185524]; NDUFS4 [PMID 7180843, 10453733, 11047755, 19185523, 19185524].
ALDH9A1 catalyses a step that follows the step catalysed by NDUFS5 [PMID 7180843, 10453733, 11047755, 19185523, 19185524]; NDUFS6 [PMID 7180843, 10453733, 11047755, 19185523, 19185524]; NDUFS7 [PMID 7180843, 10453733, 11047755, 19185523, 19185524]; NDUFS8 [PMID 7180843, 10453733, 11047755, 19185523, 19185524]; NDUFV1 [PMID 7180843, 10453733, 11047755, 19185523, 19185524]; NDUFV2 [PMID 7180843, 10453733, 11047755, 19185523, 19185524]; NDUFV3 [PMID 7180843, 10453733, 11047755, 19185523, 19185524]; PANK1 [PMID 1121274, 1591235, 1679347, 3194209, 5723340, 5914340 and 3 more]; PANK2 [PMID 1121274, 1591235, 1679347, 3194209, 5723340, 5914340 and 3 more]; PANK3 [PMID 1121274, 1591235, 1679347, 3194209, 5723340, 5914340 and 3 more]; PANK4 [PMID 1121274, 1591235, 1679347, 3194209, 5723340, 5914340 and 3 more]; PECR [PMID 4452359, 6137188, 7567999, 7834997, 8962082, 11750882]; PFKL [PMID 340460, 2115809, 2923620, 3338458, 8401296, 8549872 and 7 more]; PFKM [PMID 340460, 2115809, 2923620, 3338458, 8401296, 8549872 and 7 more]; PFKP [PMID 340460, 2115809, 2923620, 3338458, 8401296, 8549872 and 7 more]; PTGR3 [PMID 2296157, 6487654, 9823300, 11762128, 12071861, 12592711 and 2 more]; PYCR1 [PMID 3597357, 9214289, 10453733, 11047755]; PYCR2 [PMID 3597357, 9214289, 10453733, 11047755]; PYCR3 [PMID 3597357, 9214289, 10453733, 11047755]; QDPR [PMID 9866202, 10521434, 15263083, 16489927, 16511074]; SHMT1 [PMID 627563, 2925663, 3110140, 6795186, 8645224, 8786138 and 3 more]; SLC25A21 [PMID 2160277, 11083877]; TUBA8 [PMID 7775433, 11356164, 12654921]; TUSC3 [PMID 7180843, 10453733, 11047755, 19185523, 19185524]; UQCR10 [PMID 10453733, 11047755].
ALDH9A1 catalyses a step that follows the step catalysed by UQCR11 [PMID 10453733, 11047755]; UQCRB [PMID 10453733, 11047755]; UQCRC1 [PMID 10453733, 11047755]; UQCRC2 [PMID 10453733, 11047755]; UQCRFS1 [PMID 10453733, 11047755]; UQCRH [PMID 10453733, 11047755]; UQCRQ [PMID 10453733, 11047755].
ALDH9A1 catalyses a step that precedes the step catalysed by AACS [PMID 10843999, 12616643, 12623130]; ABCD1 [PMID 9866202, 10521434, 14598172, 16489927]; ACAA1 [PMID 3597357, 4062874, 10453733, 10502673, 11047755]; ACAA2 [PMID 3597357, 4062874, 10453733, 10502673, 11047755, 12654921 and 2 more]; ACADM [PMID 1730577, 1912723, 7318031, 12654921, 20195903, 20490924]; ACO1 [PMID 9866202, 10419470, 10521434, 16489927, 17244191, 17244192]; ACO2 [PMID 9866202, 10419470, 10521434, 16489927, 17244191, 17244192]; ACSS2 [PMID 10843999, 12616643, 12623130]; ACY1 [PMID 9518469, 12616643]; ACY3 [PMID 8252036, 10837925, 12616643]; AQP9 [PMID 2296157, 6487654, 9733774, 12096044, 15987839, 16126913]; BBOX1 [PMID 2925663, 6497835, 8645224, 8786138, 9753662, 10702312 and 2 more]; CANT1 [PMID 12234496, 12600208, 15652174, 16752921, 17095758]; CBR1 [PMID 8847485, 9799565, 9862787, 11368003]; CBR3 [PMID 8847485, 9799565, 9862787, 11368003]; CFAP410 [PMID 340460, 2115809, 2923620, 3338458, 8401296, 8549872 and 7 more]; COX4I1 [PMID 10453733, 10869362, 11047755, 12241082]; COX4I2 [PMID 10453733, 10869362, 11047755, 12241082]; COX5A [PMID 10453733, 10869362, 11047755, 12241082]; COX5B [PMID 10453733, 10869362, 11047755, 12241082]; COX6A1 [PMID 10453733, 10869362, 11047755, 12241082]; COX6A2 [PMID 10453733, 10869362, 11047755, 12241082]; COX6B1 [PMID 10453733, 10869362, 11047755, 12241082]; COX6B2 [PMID 10453733, 10869362, 11047755, 12241082]; COX6C [PMID 10453733, 10869362, 11047755, 12241082].
ALDH9A1 catalyses a step that precedes the step catalysed by COX7A1 [PMID 10453733, 10869362, 11047755, 12241082]; COX7A2 [PMID 10453733, 10869362, 11047755, 12241082]; COX7A2L [PMID 10453733, 10869362, 11047755, 12241082]; COX7B [PMID 10453733, 10869362, 11047755, 12241082]; COX7B2 [PMID 10453733, 10869362, 11047755, 12241082]; COX7C [PMID 10453733, 10869362, 11047755, 12241082]; COX8A [PMID 10453733, 10869362, 11047755, 12241082]; COX8C [PMID 10453733, 10869362, 11047755, 12241082]; CROT [PMID 4452359, 6137188, 7567999, 7834997, 8962082, 11750882]; CYB5D1 [PMID 2296157, 6487654, 15987839, 18831974]; CYC1 [PMID 10453733, 11047755]; DHODH [PMID 9693067, 10453733, 10727948, 11047755]; ECHS1 [PMID 1730577, 1912723, 7318031, 12654921, 20195903, 20490924]; ECI1 [PMID 7775433, 11356164, 12654921]; ECI2 [PMID 7775433, 11356164, 12654921]; ENTPD1 [PMID 3081514, 10453733, 11047755]; ENTPD3 [PMID 3081514, 10453733, 11047755]; ENTPD8 [PMID 3081514, 10453733, 11047755]; ETFDH [PMID 10444348, 10453733, 11047755, 12049629]; FAM227B [PMID 448355, 487087, 12586697]; FASN [PMID 5487878, 6338006, 6379302, 8155713, 9538213, 11182138]; GALK1 [PMID 448355, 487087, 12586697]; GPT [PMID 9866202, 10521434, 16489927]; GPT2 [PMID 9866202, 10521434, 16489927]; HADH [PMID 12654921, 20195903, 20490924].
ALDH9A1 catalyses a step that precedes the step catalysed by HADHB [PMID 3597357, 4062874, 10453733, 10502673, 11047755]; IDH1 [PMID 9866202, 10521434, 16489927]; IDH2 [PMID 8187868, 9866202, 10521434, 12234803, 16489927]; IDH3A [PMID 9866202, 10521434, 10601238, 14555658, 16489927]; IDH3B [PMID 9866202, 10521434, 10601238, 14555658, 16489927]; IDH3G [PMID 9866202, 10521434, 10601238, 14555658, 16489927]; IREB2 [PMID 9866202, 10419470, 10521434, 16489927, 17244191, 17244192]; LDHA [PMID 2296157, 2440048, 6487654, 11377399, 15240094, 15987839]; LDHAL6A [PMID 2296157, 2440048, 6487654, 11377399, 15240094, 15987839]; LDHAL6B [PMID 2296157, 2440048, 6487654, 11377399, 15240094, 15987839]; LDHB [PMID 2296157, 2440048, 6487654, 11377399, 15240094, 15987839]; LDHD [PMID 2296157, 6487654, 11955284, 12127981, 15987839]; LEFTY1 [PMID 3597357, 9214289, 10453733, 11047755]; MARK1 [PMID 340460, 2115809, 2923620, 3338458, 8401296, 8549872 and 7 more]; MECR [PMID 4452359, 6137188, 7567999, 7834997, 8962082, 11750882]; MYO5B [PMID 3597357, 4062874, 10453733, 10502673, 11047755]; NDUFA1 [PMID 7180843, 10453733, 11047755, 19185523, 19185524]; NDUFA10 [PMID 7180843, 10453733, 11047755, 19185523, 19185524]; NDUFA11 [PMID 7180843, 10453733, 11047755, 19185523, 19185524]; NDUFA12 [PMID 7180843, 10453733, 11047755, 19185523, 19185524]; NDUFA13 [PMID 7180843, 10453733, 11047755, 19185523, 19185524]; NDUFA2 [PMID 7180843, 10453733, 11047755, 19185523, 19185524]; NDUFA3 [PMID 7180843, 10453733, 11047755, 19185523, 19185524]; NDUFA4 [PMID 7180843, 10453733, 11047755, 19185523, 19185524]; NDUFA5 [PMID 7180843, 10453733, 11047755, 19185523, 19185524].
ALDH9A1 catalyses a step that precedes the step catalysed by NDUFA6 [PMID 7180843, 10453733, 11047755, 19185523, 19185524]; NDUFA7 [PMID 7180843, 10453733, 11047755, 19185523, 19185524]; NDUFA8 [PMID 7180843, 10453733, 11047755, 19185523, 19185524]; NDUFA9 [PMID 7180843, 10453733, 11047755, 19185523, 19185524]; NDUFAB1 [PMID 7180843, 10453733, 11047755, 19185523, 19185524]; NDUFB1 [PMID 7180843, 10453733, 11047755, 19185523, 19185524]; NDUFB10 [PMID 7180843, 10453733, 11047755, 19185523, 19185524]; NDUFB2 [PMID 7180843, 10453733, 11047755, 19185523, 19185524]; NDUFB3 [PMID 7180843, 10453733, 11047755, 19185523, 19185524]; NDUFB4 [PMID 7180843, 10453733, 11047755, 19185523, 19185524]; NDUFB5 [PMID 7180843, 10453733, 11047755, 19185523, 19185524]; NDUFB6 [PMID 7180843, 10453733, 11047755, 19185523, 19185524]; NDUFB7 [PMID 7180843, 10453733, 11047755, 19185523, 19185524]; NDUFB8 [PMID 7180843, 10453733, 11047755, 19185523, 19185524]; NDUFB9 [PMID 7180843, 10453733, 11047755, 19185523, 19185524]; NDUFC1 [PMID 7180843, 10453733, 11047755, 19185523, 19185524]; NDUFC2 [PMID 7180843, 10453733, 11047755, 19185523, 19185524]; NDUFS1 [PMID 7180843, 10453733, 11047755, 19185523, 19185524]; NDUFS2 [PMID 7180843, 10453733, 11047755, 19185523, 19185524]; NDUFS3 [PMID 7180843, 10453733, 11047755, 19185523, 19185524]; NDUFS4 [PMID 7180843, 10453733, 11047755, 19185523, 19185524]; NDUFS5 [PMID 7180843, 10453733, 11047755, 19185523, 19185524]; NDUFS6 [PMID 7180843, 10453733, 11047755, 19185523, 19185524]; NDUFS7 [PMID 7180843, 10453733, 11047755, 19185523, 19185524]; NDUFS8 [PMID 7180843, 10453733, 11047755, 19185523, 19185524].
ALDH9A1 catalyses a step that precedes the step catalysed by NDUFV1 [PMID 7180843, 10453733, 11047755, 19185523, 19185524]; NDUFV2 [PMID 7180843, 10453733, 11047755, 19185523, 19185524]; NDUFV3 [PMID 7180843, 10453733, 11047755, 19185523, 19185524]; PANK1 [PMID 1121274, 1679347, 3194209, 6378901, 8241273, 12654921]; PANK2 [PMID 1121274, 1679347, 3194209, 6378901, 8241273, 12654921]; PANK3 [PMID 1121274, 1679347, 3194209, 6378901, 8241273, 12654921]; PANK4 [PMID 1121274, 1679347, 3194209, 6378901, 8241273, 12654921]; PECR [PMID 4452359, 6137188, 7567999, 7834997, 8962082, 11750882]; PFKL [PMID 340460, 2115809, 2923620, 3338458, 8401296, 8549872 and 7 more]; PFKM [PMID 340460, 2115809, 2923620, 3338458, 8401296, 8549872 and 7 more]; PFKP [PMID 340460, 2115809, 2923620, 3338458, 8401296, 8549872 and 7 more]; PYCR1 [PMID 3597357, 9214289, 10453733, 11047755]; PYCR2 [PMID 3597357, 9214289, 10453733, 11047755]; PYCR3 [PMID 3597357, 9214289, 10453733, 11047755]; QDPR [PMID 9866202, 10521434, 15263083, 16489927, 16511074]; SLC16A3 [PMID 2296157, 6487654, 7835905, 8476015, 9425115, 9508842 and 9 more]; SLC16A7 [PMID 2296157, 6487654, 7835905, 8476015, 9425115, 9508842 and 9 more]; SLC16A8 [PMID 2296157, 6487654, 7835905, 8476015, 9425115, 9508842 and 9 more]; SLC25A21 [PMID 2160277, 11083877]; SLC32A1 [PMID 8786138, 10702312, 12586697, 12750892, 15383652]; SLC36A1 [PMID 8786138, 11390972, 11959859]; SLC6A1 [PMID 8786138, 12719981]; SLC6A11 [PMID 8786138, 12719981]; SLC6A12 [PMID 8786138, 12719981]; SLC6A13 [PMID 8786138, 12719981].
ALDH9A1 catalyses a step that precedes the step catalysed by SLC7A9 [PMID 2296157, 6487654, 12616643, 12739169, 15987839]; TUBA8 [PMID 7775433, 11356164, 12654921]; TUSC3 [PMID 7180843, 10453733, 11047755, 19185523, 19185524]; UEVLD [PMID 2296157, 2440048, 6487654, 11377399, 15240094, 15987839]; UQCR10 [PMID 10453733, 11047755]; UQCR11 [PMID 10453733, 11047755]; UQCRB [PMID 10453733, 11047755]; UQCRC1 [PMID 10453733, 11047755]; UQCRC2 [PMID 10453733, 11047755]; UQCRFS1 [PMID 10453733, 11047755]; UQCRH [PMID 10453733, 11047755]; UQCRQ [PMID 10453733, 11047755].
ALDH9A1 controls consumption of (R)-lactaldehyde [PMID 2296157, 6487654, 15987839]; (S)-lactaldehyde [PMID 2296157, 6487654, 15987839]; 20-oxoleukotriene B4(1-) [PMID 9799565, 9862787, 11368003]; 3-aminopropanal [PMID 12586697]; 3alpha,7alpha,12alpha-trihydroxy-5beta-cholestan-26-oic acid [PMID 1591235]; 3alpha,7alpha-dihydroxy-5beta-cholestan-26-al [PMID 8155713, 9538213, 11182138]; 3alpha,7alpha-dihydroxy-5beta-cholestan-26-oic acid [PMID 8155713, 9538213, 11182138]; 4-acetamidobutanal; 4-ammoniobutanal [PMID 8786138, 10702312]; 4-trimethylammoniobutanal [PMID 2925663, 8645224, 8786138, 10702312, 30914451]; D-glucurono-6,3-lactone [PMID 3779687]; IDP(3-) [PMID 15652174, 16752921, 17095758]; ITP(3-) [PMID 15652174, 16752921, 17095758]; L-2-aminoadipate(1-) [PMID 2160277]; L-allysine [PMID 2160277]; acetaldehyde [PMID 12616643, 18940187]; acetoacetyl-[acp] [PMID 4452359, 6137188, 7567999, 7834997, 8962082, 11750882]; decanoyl-CoA(4-) [PMID 12654921]; ferricytochrome c [PMID 10453733, 11047755]; glycolaldehyde [PMID 11434452]; imidazole-4-acetaldehyde [PMID 2071588]; indol-3-ylacetaldehyde [PMID 9884322, 18983992, 18983993]; isocitrate(3-) [PMID 9866202, 10521434, 16489927]; oxalatosuccinate(3-) [PMID 9866202, 10521434, 16489927]; perillyl aldehyde.
ALDH9A1 controls consumption of trans-dec-2-enoyl-CoA(4-) [PMID 12654921]; ubiquinol-10 [PMID 10453733, 11047755].
ALDH9A1 controls production of (R)-lactate [PMID 2296157, 6487654, 15987839]; (S)-lactate [PMID 2296157, 6487654, 15987839]; 20-oxoleukotriene B4(1-) [PMID 9799565, 9862787, 11368003]; 3alpha,7alpha,12alpha-trihydroxy-5beta-cholestan-26-oic acid [PMID 1591235]; 3alpha,7alpha-dihydroxy-5beta-cholestan-26-al [PMID 8155713, 9538213, 11182138]; 3alpha,7alpha-dihydroxy-5beta-cholestan-26-oic acid [PMID 8155713, 9538213, 11182138]; 4-(trimethylammonio)butanoate [PMID 2925663, 8645224, 8786138, 10702312, 30914451]; 4-Aminobutanoate [PMID 8786138]; 4-acetamidobutanoate; D-glucarate(2-) [PMID 3779687]; IDP(3-) [PMID 15652174, 16752921, 17095758]; ITP(3-) [PMID 15652174, 16752921, 17095758]; L-2-aminoadipate(1-) [PMID 2160277]; L-allysine [PMID 2160277]; acetate [PMID 12616643]; acetoacetyl-[acp] [PMID 4452359, 6137188, 7567999, 7834997, 8962082, 11750882]; beta-alanine [PMID 12586697]; coenzyme Q10 [PMID 10453733, 11047755]; decanoyl-CoA(4-) [PMID 12654921]; ferrocytochrome c [PMID 10453733, 11047755]; glycolate [PMID 11434452]; imidazol-4-ylacetate [PMID 2071588]; indole-3-acetate [PMID 9884322, 18983992, 18983993]; isocitrate(3-) [PMID 9866202, 10521434, 16489927]; oxalatosuccinate(3-) [PMID 9866202, 10521434, 16489927].
ALDH9A1 controls production of perillic acid; trans-dec-2-enoyl-CoA(4-) [PMID 12654921].